Reaction: Maltopentaose + MdxE <-> MdxE-ligand complex (SABIO-RK)

Bacillus subtilis: enzyme, mdxE (O06989). Source: Maltose and maltodextrin utilization by Bacillus subtilis (PMID 16707683).
  - MdxE + Maltopentaose => MdxE-ligand complex